Organism: Bacillus thuringiensis subsp. konkukian (strain 97-27)

Member: Cyclic pyranopterin monophosphate synthase, gene moaC (BT9727_4455), UniProt Q6HCF7, EC 4.6.1.17
  (8S)-3',8-cyclo-7,8-dihydroguanosine 5'-triphosphate = cyclic pyranopterin phosphate + diphosphate [RHEA:49580]
  Evidence for the pathway: by sequence model

Pathway: molybdopterin biosynthesis (cofactor biosynthesis) in Bacillus thuringiensis subsp. konkukian (strain 97-27).
